3,4-epoxybutane-1,2-diol
Cricetulus griseus, Comparative Toxicogenomics Database, MeSH C080053

3,4-epoxybutane-1,2-diol results in increased mutagenesis of exon:
- HPRT1 (PMID 12521305)

3,4-epoxybutane-1,2-diol results in increased mutagenesis of gene SNP:
- HPRT1 (PMID 12521305)
